Network: HCMV US3/10 to antigen processing and presentation by MHC class I molecules
KEGG network element N00419, Homo sapiens
Type: Pathogen

Definition:
(US3,US10) -| MHCI

Steps:
1. (US3,US10) inhibits MHCI (HLA-A, HLA-B, HLA-C, HLA-E, HLA-F, HLA-G).

Perturbants:
* K22787 (US3)  US3; HCMV membrane glycoprotein US3
* K21051 (US10)  US10; HCMV unique short US10 glycoprotein

Genes:
* HLA-A; major histocompatibility complex, class I, A (GeneID 3105)
* HLA-B; major histocompatibility complex, class I, B (GeneID 3106)
* HLA-C; major histocompatibility complex, class I, C (GeneID 3107)
* HLA-E; major histocompatibility complex, class I, E (GeneID 3133)
* HLA-F; major histocompatibility complex, class I, F (GeneID 3134)
* HLA-G; major histocompatibility complex, class I, G (GeneID 3135)

Network maps:
* Human cytomegalovirus (HCMV) (nt06167)

Pathways:
* Human cytomegalovirus infection (hsa05163)

Diseases:
* Cytomegalovirus infection (H00368)

References:
* Noriega V et al. Diverse immune evasion strategies by human cytomegalovirus. Immunol Res 54:140-51 (2012) doi:10.1007/s12026-012-8304-8
* Loureiro J and Ploegh HL. Antigen presentation and the ubiquitin-proteasome system in host-pathogen interactions. Adv Immunol 92:225-305 (2006) doi:10.1016/S0065-2776(06)92006-9
* Fortunato EA et al. Exploitation of cellular signaling and regulatory pathways by human cytomegalovirus. Trends Microbiol 8:111-9 (2000) doi:10.1016/S0966-842X(00)01699-1
* Loch S and Tampe R. Viral evasion of the MHC class I antigen-processing machinery. Pflugers Arch 451:409-17 (2005) doi:10.1007/s00424-005-1420-8
